MNXR130853: homoaconitate hydratase

Reaction: Homo(3)-isocitrate = cis-(homo)3aconitate + H2O
Not balanced or not checked.
Compounds:
- Homo(3)-isocitrate (MNXM167933; sabiorkM:27094)
- cis-(homo)3aconitate (MNXM5673; chebi:72712), C9H9O6, charge -3, SMILES O=C([O-])/C=C(/CCCCC(=O)[O-])C(=O)[O-]
- H2O (WATER; mnx:WATER), H2O, charge 0, SMILES [H]O[H]
EC numbers: 4.2.1.36 (homoaconitate hydratase)

The same reaction in each source database:
- SABIO-RK 11852: H2O + cis-Homo(3)-aconitate = Homo(3)-isocitrate
